Pathway figure: MicroRNAs as novel immunotherapeutics
Paper: MicroRNAs as novel immunotherapeutics. Amy B Heimberger, et al. Oncoimmunology. 2013 Aug 1;2(8):e25124. PMC3782519, F1
Automatic matches of the figure's words to Homo sapiens gene names (unchecked): EGF, EGFR, SHC1, TYK2, STAT3, MAPK1, MAPK3, PIAS3

Caption: Figure 1. Inhibitory activity of miR-124 on multiple nodes of the STAT3 signaling pathway. Signal transducer and activator of transcription 3 (STAT3) can be activated by a variety of ligands, including interleukin-6 (IL-6) and the epidermal growth factor (EGF). miR-124 not only can downregulate signal transducers like SHC1 and STAT3, but also can occasionally inhibit the phosphorylation of mitogen-activated protein kinases 1 and 3 (MAPK1 and MAPK3), probably in a contextual fashion, when IL-6 is absent and cells are highly dependent on EGF receptor (EGFR) signaling.
